taurine:2-oxoglutarate aminotransferase
KEGG reaction R01684

Equation:
Taurine + 2-Oxoglutarate <=> Sulfoacetaldehyde + L-Glutamate

Compounds:
* L-Glutamate (C00025, C5H9NO4)
* 2-Oxoglutarate (C00026, C5H6O5)
* Taurine (C00245, C2H7NO3S)
* Sulfoacetaldehyde (C00593, C2H4O4S)

Substrate-product pairs:
* L-Glutamate / 2-Oxoglutarate (RC00006)
* Taurine / Sulfoacetaldehyde (RC00062)

Pathways:
* Taurine and hypotaurine metabolism (map00430)
* Metabolic pathways (map01100)

Enzymes:
* taurine---2-oxoglutarate transaminase (EC 2.6.1.55)

Orthologs:
* taurine---2-oxoglutarate transaminase (toa, K15372)

Cross-references:
* RHEA: 16356
